Protoheme biosynthesis in Cupriavidus necator (strain ATCC 17699 / DSM 428 / KCTC 22496 / NCIMB 10442 / H16 / Stanier 337) (Ralstonia eutropha)

Class: Porphyrin-containing compound metabolism

Sub-pathway: protoheme from protoporphyrin-IX
Step 1 of 1: Ferrochelatase, gene hemH (H16_A1134), UniProt Q0KCJ6, EC 4.98.1.1
  heme b + 2 H(+) = protoporphyrin IX + Fe(2+) [RHEA:22584]
  Location: Cytoplasm
  Function: Catalyzes the ferrous insertion into protoporphyrin IX.
  Evidence for the pathway: by sequence model
